Genome-scale metabolic model of Staphylococcus epidermidis ATCC 12228 (BioModels MODEL2012220002): sep00240
Organism: Staphylococcus epidermidis ATCC 12228
62 reactions and 31 genes.

1. 2',3'-cyclic-nucleotide phosphodiesterase (UMP) (periplasm) (23PDE2pp), EC 3.1.4.16
   2',3'-Cyclic UMP + H2O -> 3'-UMP + H+  (periplasm)
   Genes: NP_765813.1

2. 3'-nucleotidase (UMP) (periplasm) (3NTD2pp), EC 3.1.3.6
   3'-UMP + H2O -> Phosphate + Uridine  (periplasm)
   Genes: NP_765813.1

3. 2',3'-cyclic-nucleotide phosphodiesterase (CMP) (periplasm) (23PDE4pp), EC 3.1.4.16
   2',3'-Cyclic CMP + H2O -> 3'-cmp + H+  (periplasm)
   Genes: NP_765813.1

4. 3'-nucleotidase (CMP) (periplasm) (3NTD4pp), EC 3.1.3.6
   3'-cmp + H2O -> Cytidine + Phosphate  (periplasm)
   Genes: NP_765813.1

5. 2',3'-cyclic-nucleotide phosphodiesterase (AMP) (periplasm) (23PDE7pp), EC 3.1.4.16
   2',3'-Cyclic AMP + H2O -> 3'-AMP + H+  (periplasm)
   Genes: NP_765813.1

6. 3'-nucleotidase (AMP) (periplasm) (3NTD7pp), EC 3.1.3.6
   3'-AMP + H2O -> Adenosine + Phosphate  (periplasm)
   Genes: NP_765813.1

7. 2',3'-cyclic-nucleotide phosphodiesterase (GMP) (periplasm) (23PDE9pp), EC 3.1.4.16
   2',3'-Cyclic GMP + H2O -> 3'-GMP + H+  (periplasm)
   Genes: NP_765813.1

8. 3'-nucleotidase (GMP) (periplasm) (3NTD9pp), EC 3.1.3.6
   3'-GMP + H2O -> Guanosine + Phosphate  (periplasm)
   Genes: NP_765813.1

9. Carbamoyl-phosphate synthase (glutamine-hydrolysing) (CBPS), EC 6.3.5.5
   2 ATP + L-Glutamine + H2O + Bicarbonate -> 2 ADP + Carbamoyl phosphate + L-Glutamate + 2 H+ + Phosphate  (cytosol)
   Genes: NP_764433.1 and NP_764434.1

10. Aspartate carbamoyltransferase (ASPCT), EC 2.1.3.2
   L-Aspartate + Carbamoyl phosphate -> N-Carbamoyl-L-aspartate + H+ + Phosphate  (cytosol)
   Genes: NP_764431.1

11. Dihydroorotase (DHORTS), EC 3.5.2.3
   (S)-Dihydroorotate + H2O <-> N-Carbamoyl-L-aspartate + H+  (cytosol)
   Genes: NP_764432.1

12. CTP synthase  NH3 (CTPS1), EC 6.3.4.2
   ATP + Ammonium + UTP -> ADP + CTP + 2 H+ + Phosphate  (cytosol)
   Genes: NP_765280.1

13. Ribonucleoside triphosphate reductase  CTP (RNTR3), EC 1.17.4.2
   CTP + Reduced thioredoxin -> DCTP + H2O + Oxidized thioredoxin  (cytosol)
   Genes: NP_764149.1 or NP_765727.1

14. Cytidylate kinase (CMP) (CYTK1), EC 2.7.4.14, 2.7.4.25
   ATP + CMP <-> ADP + CDP  (cytosol)
   Genes: NP_764721.1

15. Ribonucleoside-diphosphate reductase (CDP) (RNDR3), EC 1.17.4.1
   CDP + Reduced thioredoxin -> DCDP + H2O + Oxidized thioredoxin  (cytosol)
   Genes: NP_764067.1 or NP_764149.1 or NP_764393.1 or (NP_764068.1 and NP_764069.1)

16. Cytidylate kinase (dCMP) (CYTK2), EC 2.7.4.13, 2.7.4.14, 2.7.4.25
   ATP + DCMP <-> ADP + DCDP  (cytosol)
   Genes: NP_764721.1

17. Dihydroorotic acid (menaquinone-8) (DHORD5)
   (S)-Dihydroorotate + Menaquinone 8 -> Menaquinol 8 + Orotate  (cytosol)
   Genes: NP_765687.1

18. Orotate phosphoribosyltransferase (ORPT), EC 2.4.2.10
   Orotidine 5'-phosphate + Diphosphate <-> Orotate + 5-Phospho-alpha-D-ribose 1-diphosphate  (cytosol)
   Genes: NP_764436.1

19. Uracil phosphoribosyltransferase (UPPRT), EC 2.4.2.9
   5-Phospho-alpha-D-ribose 1-diphosphate + Uracil -> Diphosphate + UMP  (cytosol)
   Genes: NP_764428.1 or NP_765264.1

20. 5'-nucleotidase (UMP) (NTD2), EC 3.1.3.5
   H2O + UMP -> Phosphate + Uridine  (cytosol)
   Genes: NP_763940.1 or NP_764405.1 or NP_765813.1

21. Pyrimidine-nucleoside phosphorylase (uracil) (PYNP2r), EC 2.4.2.2, 2.4.2.3
   Phosphate + Uridine <-> Alpha-D-Ribose 1-phosphate + Uracil  (cytosol)
   Genes: NP_765290.1

22. Pyrimidine-nucleoside phosphorylase (cytosine) (PYNP1), EC 2.4.2.2
   Cytosine + Alpha-D-Ribose 1-phosphate -> Cytidine + Phosphate  (cytosol)
   Genes: NP_765290.1

23. Cytidine deaminase (CYTD), EC 3.5.4.5
   Cytidine + H+ + H2O -> Ammonium + Uridine  (cytosol)
   Genes: NP_764810.1

24. Uridine kinase  ATPUridine (URIK1), EC 2.7.1.213, 2.7.1.48
   ATP + Uridine -> ADP + H+ + UMP  (cytosol)
   Genes: NP_764849.1

25. UMP kinase (UMPK), EC 2.7.4.14, 2.7.4.22, 2.7.4.4
   ATP + UMP <-> ADP + UDP  (cytosol)
   Genes: NP_764721.1

26. Uridine kinase (GTP:Uridine) (URIK2), EC 2.7.1.48
   GTP + Uridine -> GDP + H+ + UMP  (cytosol)
   Genes: NP_764849.1

27. Uridine kinase (ITP:Uridine) (URIK3), EC 2.7.1.48
   ITP + Uridine -> H+ + IDP + UMP  (cytosol)
   Genes: NP_764849.1

28. Cytidine kinase (GTP) (CYTDK2), EC 2.7.1.213, 2.7.1.48
   Cytidine + GTP -> CMP + GDP + H+  (cytosol)
   Genes: NP_764849.1

29. Deoxyuridine phosphorylase (DURIPP), EC 2.4.2.1, 2.4.2.2, 2.4.2.3, 2.4.2.4
   Deoxyuridine + Phosphate <-> 2-Deoxy-D-ribose 1-phosphate + Uracil  (cytosol)
   Genes: NP_765290.1 or NP_765292.1

30. Thymidine phosphorylase (TMDPP), EC 2.4.2.2, 2.4.2.4
   Phosphate + Thymidine <-> 2-Deoxy-D-ribose 1-phosphate + Thymine  (cytosol)
   Genes: NP_765290.1

31. 5-fluorouracil phosphoribosyltransferase (5FLURAPRT), EC 2.4.2.10
   5-Fluorouracil + 5-Phospho-alpha-D-ribose 1-diphosphate -> 5-Fluorouridine monophosphate + Diphosphate  (cytosol)
   Genes: NP_764436.1

32. 5'-nucleotidase (XMP) (NTD10), EC 3.1.3.5
   H2O + Xanthosine 5'-phosphate -> Phosphate + Xanthosine  (cytosol)
   Genes: NP_765813.1

33. 5'-nucleotidase (CMP) (NTD4), EC 3.1.3.5, 3.1.3.91
   CMP + H2O -> Cytidine + Phosphate  (cytosol)
   Genes: NP_765813.1

34. 5'-nucleotidase (AMP) (NTD7), EC 3.1.3.5
   AMP + H2O -> Adenosine + Phosphate  (cytosol)
   Genes: NP_765813.1

35. Adenosine kinase (ADNK1), EC 2.7.1.20, 2.7.1.74
   Adenosine + ATP -> ADP + AMP + H+  (cytosol)
   Genes: NP_763880.1

36. 5'-nucleotidase (dGMP) (NTD8), EC 3.1.3.5, 3.1.3.89
   DGMP + H2O -> Deoxyguanosine + Phosphate  (cytosol)
   Genes: NP_764093.1 or NP_765813.1

37. 5'-nucleotidase (GMP) (NTD9), EC 3.1.3.5
   GMP + H2O -> Guanosine + Phosphate  (cytosol)
   Genes: NP_765813.1

38. Pantothenate kinase (PNTK), EC 2.7.1.33
   ATP + (R)-Pantothenate -> D-4'-Phosphopantothenate + ADP + H+  (cytosol)
   Genes: NP_764849.1 or NP_765283.1

39. Ribonucleoside-diphosphate reductase (ADP) (RNDR1), EC 1.17.4.1
   ADP + Reduced thioredoxin -> DADP + H2O + Oxidized thioredoxin  (cytosol)
   Genes: NP_764067.1 or NP_764149.1 or NP_764393.1 or (NP_764068.1 and NP_764069.1)

40. Ribonucleoside-diphosphate reductase (GDP) (RNDR2), EC 1.17.4.1
   GDP + Reduced thioredoxin -> DGDP + H2O + Oxidized thioredoxin  (cytosol)
   Genes: NP_764067.1 or NP_764149.1 or NP_764393.1 or (NP_764068.1 and NP_764069.1)

41. Ribonucleoside-diphosphate reductase (UDP) (RNDR4), EC 1.17.4.1
   Reduced thioredoxin + UDP -> DUDP + H2O + Oxidized thioredoxin  (cytosol)
   Genes: NP_764067.1 or NP_764149.1 or NP_764393.1 or (NP_764068.1 and NP_764069.1)

42. Uridylate kinase (dUMP) (URIDK2r), EC 2.7.4.13, 2.7.4.4, 2.7.4.9
   ATP + DUMP <-> ADP + DUDP  (cytosol)
   Genes: NP_764489.1

43. Ribonucleoside triphosphate reductase  ATP (RNTR1), EC 1.17.4.2
   ATP + Reduced thioredoxin -> DATP + H2O + Oxidized thioredoxin  (cytosol)
   Genes: NP_764149.1 or NP_765727.1

44. Ribonucleoside triphosphate reductase  GTP (RNTR2), EC 1.17.4.2
   GTP + Reduced thioredoxin -> DGTP + H2O + Oxidized thioredoxin  (cytosol)
   Genes: NP_764149.1 or NP_765727.1

45. Ribonucleoside triphosphate reductase  UTP (RNTR4), EC 1.17.4.2
   Reduced thioredoxin + UTP -> DUTP + H2O + Oxidized thioredoxin  (cytosol)
   Genes: NP_764149.1 or NP_765727.1

46. Arsenate reductase (thioredoxin) (ASR2), EC 1.20.4.-, 1.20.4.4, 1.20.4.1
   Arsenate + Reduced thioredoxin + H+ -> Arsenite + Oxidized thioredoxin + H2O  (cytosol)
   Genes: NP_764810.1

47. CTP synthase (glutamine) (CTPS2), EC 6.3.4.2
   ATP + L-Glutamine + H2O + UTP -> ADP + CTP + L-Glutamate + 2 H+ + Phosphate  (cytosol)
   Genes: NP_765280.1

48. Fumarate dependent DHORD (DHORDfum), EC 1.3.98.1
   (S)-Dihydroorotate + Fumarate -> Orotate + Succinate  (cytosol)
   Genes: NP_765687.1

49. Glutaminase (GLUN), EC 1.4.7.1, 3.5.1.38, 6.3.4.2, 6.3.5.2, 6.3.5.5, 6.3.5.4, 3.5.1.2, 1.4.1.13, 4.3.3.6
   L-Glutamine + H2O -> L-Glutamate + Ammonium  (cytosol)
   Genes: NP_764434.1

50. Glutaminase (GLUNpp), EC 1.4.7.1, 3.5.1.38, 6.3.4.2, 6.3.5.2, 6.3.5.5, 6.3.5.4, 3.5.1.2, 1.4.1.13, 4.3.3.6
   L-Glutamine + H2O -> L-Glutamate + Ammonium  (periplasm)
   Genes: NP_765280.1

51. Deoxycytidine kinase (ADADir), EC 2.7.1.145, 2.7.1.213, 2.7.1.74
   ATP + Deoxycytidine -> ADP + DCMP + H+  (cytosol)
   Genes: NP_763880.1

52. DCMP deaminase (DCMPDA), EC 3.5.4.12
   DCMP + H2O + H+ -> DUMP + Ammonium  (cytosol)
   Genes: NP_764830.1

53. 5'-nucleotidase (dUMP) (NTD1), EC 3.1.3.5, 3.1.3.89
   DUMP + H2O -> Deoxyuridine + Phosphate  (cytosol)
   Genes: NP_763940.1 or NP_764093.1 or NP_764405.1 or NP_765813.1

54. Deoxyuridine kinase (ATP:Deoxyuridine) (DURIK1), EC 2.7.1.145, 2.7.1.21
   ATP + Deoxyuridine -> ADP + DUMP + H+  (cytosol)
   Genes: NP_765272.1

55. Thymidylate synthase (TMDS), EC 2.1.1.45
   DUMP + 5,10-Methylenetetrahydrofolate -> 7,8-Dihydrofolate + DTMP  (cytosol)
   Genes: NP_764675.1

56. DTMP kinase (DTMPK), EC 2.7.4.12, 2.7.4.13, 2.7.4.9
   ATP + DTMP <-> ADP + DTDP  (cytosol)
   Genes: NP_765856.1

57. 5'-nucleotidase (dTMP) (NTD5), EC 3.1.3.35, 3.1.3.5, 3.1.3.89
   DTMP + H2O -> Phosphate + Thymidine  (cytosol)
   Genes: NP_763940.1 or NP_764093.1 or NP_764405.1 or NP_765813.1

58. Thymidine kinase (ATP:thymidine) (TMDK1), EC 2.7.1.145, 2.7.1.21
   ATP + Thymidine -> ADP + DTMP + H+  (cytosol)
   Genes: NP_765272.1

59. 5'-nucleotidase (dCMP) (NTD3), EC 3.1.3.5, 3.1.3.89
   DCMP + H2O -> Deoxycytidine + Phosphate  (cytosol)
   Genes: NP_764093.1 or NP_765813.1

60. Deoxycytidine deaminase (DCYTD), EC 3.5.4.5
   Deoxycytidine + H+ + H2O -> Ammonium + Deoxyuridine  (cytosol)
   Genes: NP_764810.1

61. Deoxyadenosine kinase (DADNK), EC 2.7.1.145, 2.7.1.74, 2.7.1.76
   ATP + Deoxyadenosine -> ADP + DAMP + H+  (cytosol)
   Genes: NP_763880.1

62. 5'-nucleotidase (dAMP) (NTD6), EC 3.1.3.5, 3.1.3.89
   DAMP + H2O -> Deoxyadenosine + Phosphate  (cytosol)
   Genes: NP_764093.1 or NP_765813.1

Genes: NP_765813.1, NP_763880.1, NP_764431.1, NP_764433.1, NP_764434.1, NP_765280.1, NP_764810.1, NP_764849.1, NP_764721.1, NP_764830.1, NP_765687.1, NP_764432.1, NP_765856.1, NP_765272.1, NP_765290.1, NP_765292.1, NP_763940.1, NP_764093.1, NP_764405.1, NP_764436.1, NP_765283.1, NP_764067.1, NP_764149.1, NP_764393.1, NP_764068.1, NP_764069.1, NP_765727.1, NP_764675.1, NP_764428.1, NP_765264.1, NP_764489.1